Organism: Homo sapiens
Source: ImmPort immune gene lists

Genes (47):
- CXCL8 (C-X-C motif chemokine ligand 8)
- IFNL1 (interferon lambda 1)
- IFNL2 (interferon lambda 2)
- IFNL3 (interferon lambda 3)
- IL11 (interleukin 11)
- IL12A (interleukin 12A)
- IL12B (interleukin 12B)
- IL13 (interleukin 13)
- IL15 (interleukin 15)
- IL16 (interleukin 16)
- IL17A (interleukin 17A)
- IL17B (interleukin 17B)
- IL17C (interleukin 17C)
- IL17D (interleukin 17D)
- IL17F (interleukin 17F)
- IL18 (interleukin 18)
- IL19 (interleukin 19)
- IL1A (interleukin 1 alpha)
- IL1B (interleukin 1 beta)
- IL1RN (interleukin 1 receptor antagonist)
- IL2 (interleukin 2)
- IL20 (interleukin 20)
- IL21 (interleukin 21)
- IL22 (interleukin 22)
- IL23A (interleukin 23 subunit alpha)
- IL24 (interleukin 24)
- IL25 (interleukin 25)
- IL26 (interleukin 26)
- IL27 (interleukin 27)
- IL3 (interleukin 3)
- IL31 (interleukin 31)
- IL32 (interleukin 32)
- IL33 (interleukin 33)
- IL34 (interleukin 34)
- IL36A (interleukin 36 alpha)
- IL36B (interleukin 36 beta)
- IL36G (interleukin 36 gamma)
- IL36RN (interleukin 36 receptor antagonist)
- IL37 (interleukin 37)
- IL38 (interleukin 38)
- IL4 (interleukin 4)
- IL5 (interleukin 5)
- IL6 (interleukin 6)
- IL6ST (interleukin 6 cytokine family signal transducer)
- IL7 (interleukin 7)
- IL9 (interleukin 9)
- TXLNA (taxilin alpha)

Set: Interleukins
